Target: DCTN1
Organism: Homo sapiens
Identifier: Q14203
Protein name: Dynactin subunit 1

Regulation collected from pathway and interaction resources:
1. CLIP1 (CAP-Gly domain-containing linker protein 1) activates DCTN1 [DIP, HINT, HPRD, IntAct, LMPID, SIGNOR, SPIKE; PMID 17828275, 17828277, 35271311, 12789661, 16148041, 15381688, 16362039]
2. PLK1 (Serine/threonine-protein kinase PLK1) activates DCTN1 [PhosphoSite, REACH, SIGNOR, Sparser, Wang, iPTMnet; PMID 20679239, 23661607, 21931181, 23985322, 28415805]
3. AURKA (Aurora kinase A) acts on DCTN1 [PhosphoSite, Sparser, iPTMnet; PMID 23547029, 26734572]
4. HAP1 (Huntingtin-associated protein 1) activates DCTN1 [HINT, HPRD, Lit-BM-17, SPIKE; PMID 9361024, 9454836]
5. CUL1+RBX1+SKP1 complex inhibits DCTN1 [SIGNOR; PMID 17532294]
6. FBXL5 (F-box/LRR-repeat protein 5) inhibits DCTN1 [Lit-BM-17, SIGNOR; PMID 17532294]
7. MAP2K3 (Dual specificity mitogen-activated protein kinase kinase 3) acts on DCTN1 [HPRD, InnateDB, PhosphoPoint; PMID 15375157]
8. MAP2K6 (Dual specificity mitogen-activated protein kinase kinase 6) acts on DCTN1 [HPRD, InnateDB, PhosphoPoint; PMID 15375157]
9. Signalling regulators without a cited paper, each acts on DCTN1: CDK1 [PhosphoSite, Wang, iPTMnet, phosphoELM]
10. E2F4 (Transcription factor E2F4) regulates transcription of DCTN1 [HTRIdb; PMID 17531812]
11. Phosphorylation at Ser19 by AURKA [PhosphoSite, Sparser; PMID 23547029, 26734572]
12. Phosphorylation at Ser179 by PLK1 [PhosphoSite, REACH, SIGNOR, Sparser; PMID 20679239, 21931181, 23661607, 23985322, 28415805]
13. Phosphorylation at Ser212 by CDK1 [PhosphoSite, phosphoELM]
14. Binding partners, no direction known: ACTR1A [HPRD, Wang; PMID 7878030]; ACTR1B [HINT, HPRD, IntAct, SPIKE; PMID 12857853, 33961781]; APEX1 [HPRD, SPIKE; PMID 9361024, 16189514]; ARF6 [SPIKE, Wang; PMID 17145710]; BBS4 [HINT, IntAct, Lit-BM-17; PMID 15107855, 18000879]; BICD1 [HPRD, InnateDB, SPIKE; PMID 17139249]; CASP2 [HPRD, SPIKE; PMID 11425872, 16189514]; CASP3 [HPRD, SPIKE; PMID 11425872, 16189514]; CASP7 [HPRD, SPIKE; PMID 11425872, 16189514]; DCTN1 [HINT, HPRD; PMID 16949363, 17828275, 17828277, 9235942]; DCTN2 [HINT, Wang; PMID 15580264, 33961781, 35271311]; DCTN3 [HPRD, Wang; PMID 9722614]; DST [HPRD, Lit-BM-17; PMID 14581450]; DYNC1H1 [HINT, Wang; PMID 26496610, 35271311]; DYNC1I1 [BioGRID, HINT, Lit-BM-17, SPIKE; PMID 23475693, 21900206, 22956769, 16189514]; DYNC1I2 [HPRD, SPIKE, Wang; PMID 8522607, 16189514]; GRB2 [HPRD, SPIKE; PMID 8955163, 16189514]; KIF11 [HPRD, Lit-BM-17; PMID 9235942]; MAPK8IP3 [HINT, InnateDB; PMID 19211056, 33961781]; MAPRE1 [DIP, HINT, HPRD, IntAct, LMPID, Wang; PMID 17828277, 24997520, 16109370, 16949363, 22119847, 26496610, 35271311, 12388762, 16148041]; MAPT [IntAct, Lit-BM-17, SPIKE; PMID 17932487, 26638075]; PAFAH1B1 [HPRD, Wang; PMID 11889140, 14584027]; PGAM1 [HPRD, SPIKE; PMID 16169070]; RAB6A [HINT, HPRD, Lit-BM-17, SPIKE; PMID 12401177, 16473624, 16902405]; STAT1 [SPIKE; PMID 20936779]; VIM [HPRD, SPIKE; PMID 14600259, 16189514]

Intercellular roles and location: intracellular